Curated chemical-gene interactions, Comparative Toxicogenomics Database
Organism: Homo sapiens

Interactions in context:
- TRPM7 gene polymorphism affects the susceptibility to [Magnesium co-treated with the compound] (PMID 17823441)

Compound: Calcium, Dietary (MeSH D002136)
